internal ribosome entry pathway

Organism: Homo sapiens
Source: BioCarta (as imported by the Pathway Interaction Database) irespathway

Outcomes:
- translational initiation: positive regulators: eIF-4G/eIF3/EIF-4A

Steps (the source gives no order; links and order are inferred where one step's product is used by another):

Step 1. Complex assembly
Reaction: EIF-4A (EIF4A1) + EIF-4E (EIF4E) + PTB + eIF-4G (dimer) + c-Myc mRNA + eIF3 (EIF3A) → c-Myc mRNA/eIF-4G (dimer)/eIF-3/eIF-4E/eIF-4A/PTB
Where:
  PTB = any of polypyrimidine tract binding protein 1 (PTBP1), polypyrimidine tract binding protein 2 (PTBP2)
  eIF-4G (dimer) = complex of 2 eukaryotic translation initiation factor 4 gamma 3 (EIF4G3), 2 eukaryotic translation initiation factor 4 gamma 2 (EIF4G2), 2 EIF-4G (EIF4G1)
  c-Myc mRNA/eIF-4G (dimer)/eIF-3/eIF-4E/eIF-4A/PTB = complex of PTB, c-Myc mRNA, 2 eukaryotic translation initiation factor 4 gamma 3 (EIF4G3), eIF3 (EIF3A), 2 eukaryotic translation initiation factor 4 gamma 2 (EIF4G2), 2 EIF-4G (EIF4G1), EIF-4A (EIF4A1), EIF-4E (EIF4E)
Followed by: step 2, step 3

Step 2. Complex assembly
Reaction: c-Myc mRNA/eIF-4G (dimer)/eIF-3/eIF-4E/eIF-4A/PTB → eIF-4G/eIF-4E/PTB + eIF-4G/eIF3/EIF-4A
Enzyme or catalyst: Active caspases
Where:
  eIF-4G/eIF-4E/PTB = complex of PTB, eukaryotic translation initiation factor 4 gamma 3 (EIF4G3), eukaryotic translation initiation factor 4 gamma 2 (EIF4G2), EIF-4G (EIF4G1), EIF-4E (EIF4E)
  eIF-4G/eIF3/EIF-4A = complex of eukaryotic translation initiation factor 4 gamma 3 (EIF4G3), eIF3 (EIF3A), eukaryotic translation initiation factor 4 gamma 2 (EIF4G2), EIF-4G (EIF4G1), EIF-4A (EIF4A1)
  Active caspases = any of Caspase 5 (active) (CASP5), Caspase 3 (active) (CASP3), Caspase 4 (active) (CASP4), Caspase 8 (active) (CASP8), Caspase 1 (active) (CASP1), Caspase 7 (active) (CASP7), Caspase 6 (active) (CASP6), Caspase 2 (active) (CASP2), Caspase 9 (active) (CASP9), Caspase 10 (active) (CASP10)
Followed by: translational initiation

Step 3. Complex assembly
Reaction: c-Myc mRNA/eIF-4G (dimer)/eIF-3/eIF-4E/eIF-4A/PTB → eIF-4G/eIF-4E/PTB + eIF-4G/eIF3/EIF-4A
Enzyme or catalyst: picornavirus protease 2A
Followed by: translational initiation

Members (18): CASP1, CASP10, CASP2, CASP3, CASP4, CASP5, CASP6, CASP7, CASP8, CASP9, EIF3A, EIF4A1, EIF4E, EIF4G1, EIF4G2, EIF4G3, PTBP1, PTBP2